MNXR122801: limonene,NAD(P)H:oxygen oxidoreductase

Reaction: (4R)-limonene (MNXM1372147) + NAD(P)H (MNXM162231) + O2 (MNXM735438) = NAD(P) (MNXM137) + (4R)-limonene 1,2-epoxide (MNXM726913) + H2O (WATER)
Not balanced or not checked.
EC numbers: 1.14.13.107 (limonene 1,2-monooxygenase)

The same reaction in each source database:
- MetaCyc RXN-9407: (4R)-limonene + NAD(P)H + H+ + dioxygen => a (4R)-1,2-epoxymenth-8-ene + NAD(P)+ + H2O
- ModelSEED rxn25549 (limonene,NAD(P)H:oxygen oxidoreductase; RXN-9407.c; limonene 1,2-monooxygenase): O2 + H+ + (+)-Limonene + NADH-P-OR-NOP = H2O + 4R-Limonene-1-2-epoxides + NAD-P-OR-NOP
